Organism: Bacillus subtilis 168
Source: SubtiWiki

Genes in order:
1. nrdI (BSU_17370): ribonucleoside-diphosphate reductase
2. nrdE (BSU_17380): ribonucleoside-diphosphate reductase (alpha subunit)
3. nrdF (BSU_17390): ribonucleoside-diphosphate reductase (beta subunit)
4. ymaB (BSU_17400): unknown

Repressed by: nrdR
Transcription repression: perR
Activated by: resD
Sigma factor: sigA

Operon: nrdI to ymaB operon
